MNXR167079: reaction in the MetaNetX namespace

Reaction: GTP + ATP = 2 diphosphate + 3',3'-cGAMP
Mass and charge balanced.
Compounds:
- GTP (MNXM1103553; chebi:37565), C10H12N5O14P3, charge -4, SMILES NC1=NC2=C(N=CN2[C@@H]2O[C@H](COP(=O)([O-])OP(=O)([O-])OP(=O)([O-])[O-])[C@@H](O)[C@H]2O)C(=O)N1
- ATP (MNXM3; chebi:30616), C10H12N5O13P3, charge -4, SMILES NC1=NC=NC2=C1N=CN2[C@@H]1O[C@H](COP(=O)([O-])OP(=O)([O-])OP(=O)([O-])[O-])[C@@H](O)[C@H]1O
- diphosphate (MNXM11; chebi:33019), HO7P2, charge -3, SMILES [H]OP(=O)([O-])OP(=O)([O-])[O-]
- 3',3'-cGAMP (MNXM730700; chebi:71501), C20H22N10O13P2, charge -2, SMILES NC1=NC2=C(N=CN2[C@@H]2O[C@@H]3COP(=O)([O-])O[C@H]4[C@@H](O)[C@H](N5C=NC6=C(N)N=CN=C65)O[C@@H]4COP(=O)([O-])O[C@H]3[C@H]2O)C(=O)N1
EC numbers: 2.7.7

The same reaction in each source database:
- MetaCyc RXN2G6Z-12: ATP + GTP => 2 diphosphate + 3',3'-cyclic GMP-AMP
- Rhea 35647: GTP + ATP = 3',3'-cGAMP + 2 diphosphate
